Organism: Homo sapiens
Source: miRTarBase
Content: experimentally tested microRNA to target interactions; genes are those of the organism named

Repressed targets with strong evidence (1):
- SOD1 (superoxide dismutase 1): Western blotting, qRT-PCR (site AAGCCUGUGAAUAAAAACCCUGU); PMID 33649776

Weak evidence from HITS-CLIP, PMID 19536157 (9):
- SLC7A5 (solute carrier family 7 member 5)
- NFATC2IP (nuclear factor of activated T cells 2 interacting protein)
- FZR1 (fizzy and cell division cycle 20 related 1)
- IL20RB (interleukin 20 receptor subunit beta)
- KLHL36 (kelch like family member 36)
- BFAR (bifunctional apoptosis regulator)
- SNRPD1 (small nuclear ribonucleoprotein D1 polypeptide)
- CRAMP1 (cramped chromatin regulator 1)
- ULK2 (unc-51 like autophagy activating kinase 2)

Weak evidence from HITS-CLIP, PMID 23313552 (4):
- AAR2 (AAR2 splicing factor)
- FKBP15 (FKBP prolyl isomerase family member 15)
- MAL2 (mal, T cell differentiation protein 2)
- TRIOBP (TRIO and F-actin binding protein)

Weak evidence from HITS-CLIP, PMID 23824327 (39):
- GPKOW (G-patch domain and KOW motifs)
- CYP2W1 (cytochrome P450 family 2 subfamily W member 1)
- ZNF74 (zinc finger protein 74)
- GTF2H3 (general transcription factor IIH subunit 3)
- RSKR (ribosomal protein S6 kinase related)
- PCDHA6 (protocadherin alpha 6)
- MAPKBP1 (mitogen-activated protein kinase binding protein 1)
- GJB7 (gap junction protein beta 7)
- ZHX1 (zinc fingers and homeoboxes 1)
- COX19 (cytochrome c oxidase assembly factor COX19)
- CAPZA2 (capping actin protein of muscle Z-line subunit alpha 2)
- LUC7L2 (LUC7 like 2, pre-mRNA splicing factor)
- MINDY2 (MINDY lysine 48 deubiquitinase 2)
- ZYG11B (zyg-11 family member B, cell cycle regulator)
- FMC1-LUC7L2 (FMC1-LUC7L2 readthrough)
- UEVLD (UEV and lactate/malate dehyrogenase domains)
- GALNT10 (polypeptide N-acetylgalactosaminyltransferase 10)
- ATP1A2 (ATPase Na+/K+ transporting subunit alpha 2)
- MICA (MHC class I polypeptide-related sequence A)
- TMEM109 (transmembrane protein 109)
- ZNF417 (zinc finger protein 417)
- CXCR2 (C-X-C motif chemokine receptor 2)
- RABL3 (RAB, member of RAS oncogene family like 3)
- FPR1 (formyl peptide receptor 1)
- WIPF3 (WAS/WASL interacting protein family member 3)
- LIPG (lipase G, endothelial type)
- QRSL1 (glutaminyl-tRNA amidotransferase subunit QRSL1)
- CTCFL (CCCTC-binding factor like)
- SLC38A7 (solute carrier family 38 member 7)
- TSPAN14 (tetraspanin 14)
- GRK4 (G protein-coupled receptor kinase 4)
- SRCIN1 (SRC kinase signaling inhibitor 1)
- HTR1F (5-hydroxytryptamine receptor 1F)
- LRRC57 (leucine rich repeat containing 57)
- MYOZ2 (myozenin 2)
- CDKL1 (cyclin dependent kinase like 1)
- AKIRIN1 (akirin 1)
- PDF (peptide deformylase, mitochondrial)
- CHDH (choline dehydrogenase)

Weak evidence from HITS-CLIP, PMID 27418678 (2):
EXOSC6, MMAB

Weak evidence from PAR-CLIP, PMID 20371350 (7):
ADAMTS18, CDCA8, DLC1, INSIG1, SMC4, TACR2, TMED4

Weak evidence from PAR-CLIP, PMID 21572407 (1):
TENT4A

Weak evidence from PAR-CLIP, PMID 22012620 (3):
ACOT9, CEP57L1, METTL8

Weak evidence from PAR-CLIP, PMID 23446348 (6):
ABCG8, CNKSR3, PGPEP1, PNPLA3, RPL18, ZMIZ2

Weak evidence from PAR-CLIP, PMID 23592263 (20):
CCDC9B, YWHAZ, HNRNPUL1, RMI1, MARK2, NDOR1, MAZ, TNRC6A, NRF1, DCAF7, TMBIM4, ARID1A, FAM217B, MAT1A, GBA2, ZNF85, TMEM91, MT2A, ENG, PPM1L

Weak evidence from PAR-CLIP, PMID 23708386 (1):
- ST3GAL1 (ST3 beta-galactoside alpha-2,3-sialyltransferase 1)

Weak evidence from PAR-CLIP, PMID 24398324 (1):
SLC2A4RG

Weak evidence from PAR-CLIP, PMID 26701625 (15):
ACACA ASB16 DIAPH1 ESYT1 FBXW7 HDGF ITM2C KLHL8 LARP1 MKNK2 RTL10 SBNO1 ZBTB7A ZC3H7B ZNF319

Weak evidence from PAR-CLIP, PMID 27292025 (3):
- ARSL (arylsulfatase L)
- CTDSP2 (CTD small phosphatase 2)
- YPEL2 (yippee like 2)

microRNA: hsa-miR-6823-5p
